MNXR150643: reaction in the MetaNetX namespace

Reaction: beta-amyrin + a reduced flavin + O2 = 11alpha-hydroxy-beta-amyrin + an oxidized flavin + H2O
Not balanced or not checked.
Compounds:
- beta-amyrin (MNXM1077; chebi:10352), C30H50O, charge 0, SMILES CC1(C)CC[C@]2(C)CC[C@]3(C)C(=CC[C@@H]4[C@@]5(C)CC[C@H](O)C(C)(C)[C@@H]5CC[C@]43C)[C@@H]2C1
- a reduced flavin (MNXM728238; chebi:62787), C12H11N4O2*, charge 0, SMILES [*]N1C2=CC(C)=C(C)C=C2NC2=C1NC(=O)NC2=O
- O2 (MNXM735438; chebi:15379), O2, charge 0, SMILES O=O
- 11alpha-hydroxy-beta-amyrin (MNXM1371463; metacycM:CPD-13666), C30H50O2, charge 0, SMILES CC1(C)CC[C@]2(C)CC[C@]3(C)C(=C[C@@H](O)C4[C@@]5(C)CC[C@H](O)C(C)(C)C5CC[C@]43C)C2C1
- an oxidized flavin (MNXM729100; chebi:60531), C12H8N4O2*, charge -1, SMILES [*]N1C2=CC(C)=C(C)C=C2N=C2C(=O)[N-]C(=O)N=C21
- H2O (WATER; mnx:WATER), H2O, charge 0, SMILES [H]O[H]

The same reaction in each source database:
- MetaCyc RXN-12681: beta-amyrin + dioxygen + a reduced [NADPH-hemoprotein reductase] => 11alpha-hydroxy-beta-amyrin + H2O + an oxidized [NADPH-hemoprotein reductase]
